Text mining of the figure suggests these Homo sapiens genes: ATM, PALB2, BRCA1, DNA2, EXO1, ATR, BRCA2, RAD51

Caption: The role of PALB2 in the DNA damage repair. Schematic representation of double strand break (DSB) induction and resolution throughout the HR repair pathway. Double strand breaks can result from different sources (as a by-product of the FA pathway, ionizing radiation treatment or replication fork collapse in response to replicative stress). After the DSB is induced, the MRN (MRE11-RAD50-NBS1) sensor complex recognizes and binds this structure. ATM is then recruited and activated, leading to the phosphorylation of H2AX (γH2AX), amplifying the initial signaling. The signal transduction leads to BRCA1 recruitment to the DNA damaged site, driving the HR repair by inhibition of 53BP1 and consequently the Non Homologous End-joining (NHEJ) pathway. At this point, PALB2 is found phosphorylated (pS64; in red) by Cyclin-dependent Kinases (CDKs), which prevents its interaction with BRCA1. Then, the 5′ DNA end resection is performed by C-terminal binding protein (CtBP) Interacting protein (CtIP), Exonuclease 1 (Exo1) and DNA2 exonuclease activities. The replication protein A (RPA) caps the exposed ssDNA, culminating in the activation of ATR and PALB2 (pS59; in green), which favors PALB2-BRCA1 interaction (in contrast with pS64). Thus, BRCA1 recruits PALB2, BRCA2 and RAD51, promoting exchange of RPA by RAD51, nucleofilament formation and strand invasion. Later, the repaired DNA is resolved in a Holliday junction-mediated (light blue and purple arrowheads represent the crossover and non-crossover resolution types, respectively) or by synthesis dependent strand annealing-dependent (SDSA) manner.
Paper: The Role of PALB2 in the DNA Damage Response and Cancer Predisposition. Thales C. Nepomuceno, et al. Int J Mol Sci. 2017 Sep;18(9):1886. PMC5618535, Figure 2
Pathway figure: PALB2 in the DNA damage repair
